FBXO44: pathway-derived functional interactions
Reactome functional interaction network. Organism: Homo sapiens.

- FBXO44 acts on [catalysis, same complex, shared input] UBE2A.
- FBXO44 acts on and is acted on by [catalysis, same complex, shared input] CCDC22, COMMD1, CUL1, DCUN1D3, RBX1, RPS27A, SKP1, UBA52, UBB, UBC.
- FBXO44 acts on and is acted on by [catalysis, shared input] BTRC, CCNF, DTX3L, FBXL12, FBXL13, FBXL14, FBXL15, FBXL16, FBXL18, FBXL19, FBXL20, FBXL21P, FBXL22, FBXL3, FBXL4, FBXL5, FBXL7, FBXL8, FBXO10, FBXO11, FBXO15, FBXO17, FBXO2, FBXO21, FBXO22, FBXO27, FBXO30, FBXO31, FBXO32, FBXO4, FBXO40, FBXO41, FBXO6, FBXO7, FBXO9, FBXW10, FBXW11, FBXW12, FBXW2, FBXW4, FBXW5, FBXW7, FBXW8, FBXW9, HECTD2, HERC5, HERC6, HUWE1, LMO7, LONRF1, MIB2, MYLIP, NEDD4L, RBBP6, RBCK1, RLIM, RNF114, RNF115, RNF144B, RNF19A, RNF19B, RNF213, RNF217, SIAH1, SIAH2, SKP2, SMURF2, SPSB1, TRIM21, TRIM36, TRIM69, TRIP12, UBR2, UNKL, WSB1, ZNRF1, ZNRF2.
- FBXO44 is acted on by [catalysis, inhibition, same complex, shared input] DCUN1D1, NEDD8, UBE2M.
- FBXO44 is acted on by [catalysis] COPS2, COPS3, COPS4, COPS5, COPS6, COPS7A, COPS7B, COPS8, GPS1.
- FBXO44 is functionally linked, without direction, to [same complex, shared input] CAND1.